P2X3
Class: ligand-gated ion channel
Family: P2X receptors
Genes: human P2RX3; mouse P2rx3; rat P2rx3

Ligands:
- Endogenous: ATP (agonist; pEC50 6.5; human; PMID 12213051)
- Approved drug: gefapixant (antagonist; pIC50 8.5; human; PMID 26686393)
- Approved drug: suramin (antagonist; pIC50 4.8; human; PMID 12213051)
- Approved drug: suramin (antagonist; pIC50 5.5; rat; PMID 12213051)
- αβ-meATP (agonist, full agonist, non-selective; human)
- BzATP (agonist, full agonist, non-selective; human)
- spinorphin [HBB] (allosteric modulator, negative; pIC50 11.0; human)
- A317491 (antagonist, non-selective; pIC50 7.5; human; PMID 12482951)
- AF-906 (antagonist; pIC50 8.9; human; PMID 26686393)
- AF353 (antagonist, non-selective; pIC50 8.0; human; PMID 20590629)
- RO3 (antagonist, non-selective; pIC50 7.5; human; PMID 16465177)
- TNP-ATP (antagonist, non-selective; pIC50 8.9; human; PMID 9614197)
- camlipixant (antagonist; pIC50 7.6; human; PMID 30902655)
- camlipixant (antagonist, non-competitive; pIC50 7.6; human; PMID 30902655)
- eliapixant (antagonist; pIC50 8.1; human; PMID 34615939)
- filapixant (antagonist; pIC50 8.1; human)
- sivopixant (antagonist; pIC50 8.4; human; PMID 34587541)